Target: ELMO2
Organism: Homo sapiens
Identifier: Q96JJ3
Protein name: Engulfment and cell motility protein 2

Regulation collected from pathway and interaction resources:
- AUTS2 (Autism susceptibility gene 2 protein) activates ELMO2 [SIGNOR; PMID 25533347]
- AXL (Tyrosine-protein kinase receptor UFO) acts on ELMO2 [PhosphoSite; PMID 28600358]
- RHOG (Rho-related GTP-binding protein RhoG) activates ELMO2 [HPRD, KEGG-MEDICUS; PMID 12879077]
- FOXP3 (Forkhead box protein P3) regulates transcription of ELMO2 [HTRIdb; PMID 20554955]
- hsa-miR-141-3p targets the mRNA of ELMO2 [miRecords; PMID 20005803]
- hsa-miR-200a-3p targets the mRNA of ELMO2 [miRecords; PMID 20005803]
- hsa-miR-200b-3p targets the mRNA of ELMO2 [miRecords; PMID 20005803]
- hsa-miR-429 targets the mRNA of ELMO2 [miRecords; PMID 20005803]
- Phosphorylation at Tyr713 by AXL [PhosphoSite]

Intercellular roles and location: intracellular, intracellular intercellular related
NetPath pathways: Epidermal growth factor receptor (EGFR)